Regulator: INO80B (INO80 complex subunit B)
Species: Homo sapiens
Database: CollecTRI2
Regulator class: candidate transcription cofactor
Content: signed links from curated resources and from text mining of abstracts (ExTRI2); counts in brackets are statements of an increase or a decrease

Activated targets (1):
- TAF1A (TATA-box binding protein associated factor, RNA polymerase I subunit A): ExTRI2 (2 up, 0 down); PMID 17592143

Repressed targets (2):
- CNGB1 (cyclic nucleotide gated channel subunit beta 1): ExTRI2; PMID 17284430
- MIR372 (microRNA 372): ExTRI2; PMID 37445863
